4-(1-Ethyl-1,4-dimethyl-pentyl)phenol degradation pathway (EAWAG Biocatalysis/Biodegradation Database)

4-Alkylphenols are amphiphilic compounds commonly used as surfactants in many industrial production processes. They can have many functions, such as surfactants in a detergent or emulsifying agents in plastic or latex production. 4-Nonylphenols, an important class of 4-alkylphenols, have an estimated use of 650,000 tons annually (Guenther et al., 2002). This is a major concern as 4-nonylphenols are not easily degraded and their buildup can be toxic to an array of species from aquatic organisms to mammals (Sonnenschein and Soto, 1998). There can be as many as or more than forty isomers in technical grade 4-nonylphenol (Moeder et al., 2006).
Microbes have evolved to biodegrade some of the relatively resilient 4-nonylphenol isomers. The process appears to depend on molecular oxygen (Ekelund et al., 1993), suggesting activation of the compound by incorporation of oxygen-bearing functional groups. To better understand 4-nonylphenol catabolism, one particular isomer, 4-(1-ethyl-1,4-dimethyl-pentylphenol) or NPL, is shown here in detail, with the R stereoisomer as the initial substrate. Both enantiomers are degraded, but not much is currently known regarding stereoselectivity.
Sphingomonas spp. carry out the initial biodegradation of NPL. A major and a minor degradation pathway have been postulated, both ultimately leading to hydroquinone and a nonanol that retains the structure of the original nonyl side chain. Sphingomonas spp. can grow on the aromatic part as a carbon and energy source, but are not capable of further catabolizing the nonyl alcohol, and it is discarded as a non-catabolic byproduct (Gabriel et al., 2005).
Both the minor and major pathways are catalyzed initially by an ipso-hydroxylation, i.e., hydroxylation at the anchor carbon atom of the alkyl substituent, forming 4-nonyl-4-hydroxy-cyclohexadienone (Gabriel et al., 2005). 18O-labeling experiments show that the ipso-hydroxy group is derived from molecular oxygen and that the major pathway for cleavage of the alkyl moiety is through cleaving the nonyl chain as alkyl cation (stabilized by the α-quaternary C atom of the nonyl group) and combination of the cation with a molecule of water to yield the nonyl alcohol and hydroquinone. In the minor pathway (not shown), a 1,2-C,O shift of the alkyl moiety is postulated to yield a 4-alkoxyphenol intermediate. A second ipso-hydroxylation leads to a hemiketal, which then spontaneously decomposes to p-benzoquinone and the nonyl alcohol. p-Quinone is quickly converted to hydroquinone by a reducing system (Gabriel et al., 2007).
Organisms known to start this pathway: Sphingobium cloacae; Sphingomonas sp.; Sphingomonas TTNP3; Sphingomonas xenophaga; Sphingomonas xenophagum; Sphingomonas xenophagum 14677; Sphingomonas xenophagum 6383; Sphingomonas xenophagum 6985; Sphingomonas xenophagum 8566.

Reactions in order from the starting compound:
1. 4-(1-ethyl-1,4-dimethyl-pentyl)phenol monoxygenase (EC 1.14.-.-): 4-(1-Ethyl-1,4-dimethyl-pentyl)phenol + O2 + 2H+ + 2e- => Hydroquinone + 3,6-Dimethylheptan-3-ol; via [4-[(1-Ethyl-1,4-dimethyl-pentyl)oxy]-4-hydroxycyclohexa-2,5-dien-1-one]; rule bt0436: 4-substituted Phenol to Hydroquinone + primary Alcohol; reference: Gabriel FL, Heidlberger A, Rentsch D, Giger W, Guenther K, Kohler HP. J Biol Chem (2005) 280(16): 15526-33.

Text map:
                                                 4-(1-Ethyl-1,4-dimethyl-pentyl)phenol
                                                          Sphingomonas sp.
                                                       Sphingomonas xenophaga
                                                      Sphingomonas xenophagum
                                                    Sphingomonas xenophagum 6383
                                                    Sphingomonas xenophagum 6985
                                                    Sphingomonas xenophagum 8566
                                                   Sphingomonas xenophagum 14677
							 Sphingomonas TTNP3
                                                         Sphingobium cloacae
                                                                 |
                                                                 |
                                                                 | 4-(1-ethyl-1,4-dimethyl-
                                                                 | pentyl)phenol
                                                                 | monooxygenase
                                                                 |
                                                                 |
                                                                 v
                                     Hydroquinone + 3,6-Dimethylheptan-3-ol
                                           |
                                           |
                                           |
                                           v
                                         to the
                                     4-Nitrophenol
                                        Pathway